(R)-pantothenate biosynthesis in Clostridium botulinum (strain Okra / Type B1)

Class: Cofactor biosynthesis

Sub-pathway: (R)-pantoate from 3-methyl-2-oxobutanoate
Step 1 of 2: 3-methyl-2-oxobutanoate hydroxymethyltransferase, gene panB (CLD_0318), UniProt B1IEL6, EC 2.1.2.11
  (6R)-5,10-methylene-5,6,7,8-tetrahydrofolate + 3-methyl-2-oxobutanoate + H2O = 2-dehydropantoate + (6S)-5,6,7,8-tetrahydrofolate [RHEA:11824]
  Cofactors: Mg(2+)
  Location: Cytoplasm
  Evidence for the pathway: by sequence model

Sub-pathway: beta-alanine from L-aspartate
Step 1 of 1: Aspartate 1-decarboxylase, gene panD (CLD_0320), UniProt B1IEL4, EC 4.1.1.11
  L-aspartate + H(+) = beta-alanine + CO2 [RHEA:19497]
  Cofactors: pyruvate
  Location: Cytoplasm
  Evidence for the pathway: by sequence model

Sub-pathway: (R)-pantothenate from (R)-pantoate and beta-alanine
Step 1 of 1: Pantothenate synthetase, gene panC (CLD_0319), UniProt B1IEL5, EC 6.3.2.1
  (R)-pantoate + beta-alanine + ATP = (R)-pantothenate + AMP + diphosphate + H(+) [RHEA:10912]
  Location: Cytoplasm
  Evidence for the pathway: by sequence model
